Predicted human protein complexes, hu.MAP 2.0, confidence level 2 of 5 (1 is the highest)

Complex 00464: NEUROG2, NEUROG3, HES6
Complex 00468: SYBU, SNPH
Complex 00469: PPP4R1, CCDC6
Complex 00481: GTF2F2, GTF2F1, GTF2E1, GTF2E2
Complex 00490: THBS1, THBS2
Complex 00496: SNRPB2, EIF4A3
Complex 00499: UCK2, UCK1
Complex 00502: GRPEL1, PAICS
Complex 00505: JARID2, AEBP2, SUZ12, EZH2, EPOP, EED
Complex 00506: HEXIM2, HEXIM1
Complex 00514: SYNC, PRPH
Complex 00517: RANBP10, RANBP9, RMND5A, MKLN1, YPEL5, WDR26, ARMC8, MAEA, GID8
Complex 00522: UBE2D4, UBE2D2, RNF25
Complex 00528: PRIM1, PRIM2
Complex 00536: PIKFYVE, FIG4
Complex 00545: R3HCC1L, LRRIQ3
Complex 00548: ALDH3B1, ALDH3B2
Complex 00551: ATG4B, FANK1
Complex 00552: MAGEA9;MAGEA9B, MAGEB16, MAGEA10, MAGEA4, UQCRB, MDM1
Complex 00559: PRXL2C, ICA1L, CEP89, PICK1, ICA1
Complex 00560: MTMR7, MTMR6
Complex 00561: FTSJ3, NIFK
Complex 00568: PCF11, CLP1
Complex 00575: ZNRD2, TNKS
Complex 00584: KCNC3, KCNC4, KCNC1
Complex 00594: ANP32A, REPIN1, SET
Complex 00595: ERCC1, ERCC4, SLX4
Complex 00597: CCDC120, MORN2
Complex 00608: RPL10, RPL35, RPS17
Complex 00611: GBE1, FRG1BP
Complex 00617: RARG, RARB, RARA
Complex 00627: PCDHB12, PCDHB7
Complex 00633: CSNK2A2, GPATCH2, ZMYND8, NKAPD1, EIF3J
Complex 00638: EIF4ENIF1, EIF4EBP2, EIF4EBP1, EIF4G3, EIF4E
Complex 00640: KMT2B, HCFC2
Complex 00648: NCOR2, TBL1Y
Complex 00650: H2BC18, RBM34, SURF6
Complex 00651: HNRNPAB, EIF4G1, HNRNPD
Complex 00657: PCDHGA9, PCDHGA8, PCDHGA5, PCDHGA7
Complex 00663: POLA1, POLA2